Drug: Filipin (USAN)
KEGG drug D04186

[Properties]
* Formula: C35H58O11
* Exact mass: 654.3979
* Mol weight: 654.83
* Source: Streptomyces filipinensis

[Efficacy]
* Antifungal

[Comment]
* Polyenes
* Fungi membrane disruptor.

[Cross-references]
* CAS: 480-49-9
* PubChem: 47206132
* ChEBI: 83267
* LigandBox: D04186
* NIKKAJI: J755.176B J9.394G
